# Liver
Organism: Homo sapiens
Source: PanglaoDB, organ

Members (295):
2, A1CF, ABCC3, ABCD3, ACADM, ACAT2, ACLY, ACSS2, ACTA2, ADAMTS13, ADGRE1, AFP, AGR2, AGTR1, AHR, AKR1C1, ALB, ALDH6A1, ALPL, AMBP, ANG, ANXA13, APOA1, APOA2, APOA5, APOB, APOC3, APOH, APOM, AQP1, AQP3, AQP4, AQP9, AR, ARG1, ASGR1, ASL, ASS1, ATIC, ATP7B, AZGP1, BCHE, BGN, BNIP3, C1QA, C1QB, C1QC, C1orf53, C4B, CCKBR
CCL2, CCN1, CCN2, CCR5, CD14, CD163, CD24, CD38, CDH1, CEBPA, CFTR, CHIT1, CLDN4, CLEC1B, CLEC4E, CLEC4F, CLEC4G, COL1A1, COL1A2, COL3A1, COLEC11, CP, CPS1, CRP, CSF1R, CTNNB1, CXCL1, CXCL6, CYGB, CYP1A1, CYP1A2, CYP2A6, CYP2A7, CYP2B6, CYP2C19, CYP2C8, CYP2C9, CYP2D6, CYP2E1, CYP3A4, CYP3A7, CYP7A1, DCN, DEFB1, DES, DLK1, DNASE1L3, EID2, ELF3, ENTPD5
EPB41L4B, EPCAM, EPPK1, FAP, FGA, FGB, FGF10, FGFR4, FGG, FGL1, FOLR2, FOSL1, FOXA1, FOXA2, FOXA3, FOXF1, FOXM1, FST, FTL, FXYD2, G0S2, G6PC1, G6PD, GC, GCK, GFAP, GGT1, GGT6, GGT7, GHR, GJB2, GLS2, GLUL, GOLT1A, GPAT4, GPBAR1, GPC3, GPIHBP1, GRB14, GRP, GSTA2, HAL, HAMP, HFE, HGF, HHEX, HMGCS1, HNF1B, HNF4A, HPR
HSD11B1, IGFBP3, IGFBP6, IGFBP7, IL1B, IRF7, ITGB4, JAG1, KCNN2, KIF13B, KRT14, KRT18, KRT19, KRT7, KRT8, LCN2, LEPR, LGALS2, LGALS4, LIPC, LRP5, LYZ, MAP2K4, MARCO, MASP2, MCC, MEG3, MET, MMP13, MMP7, MNDA, MPO, MRPS18C, MSMO1, MSR1, MUC17, MUC3A, MUC5B, MYB, MYL9, NGFR, NNT, NOS2, NR1H4, NR1I3, NR2F6, O70165, OCIAD1, OLFML3, ONECUT2
ORM1, OSM, OTC, P04939, P33267, P58710, PAH, PCK1, PDGFRA, PHLDA1, PIGR, PLIN1, PLSCR1, PLTP, PNPLA3, PON3, PPARA, PPARD, PPARG, PROK2, PROX1, PRRG4, Q00896, Q91ZE5, Q920G3, RBP1, RCAN1, RELN, RGS5, RHOB, RND3, RPP25L, SAA4, SAMD5, SAT2, SCD, SCGB3A1, SCTR, SDC2, SEC16B, SEMA7A, SERPINA1, SERPINA6, SERPINH1, SFRP5, SLBP, SLC10A1, SLC11A1, SLC15A3, SLC2A2
SLC40A1, SLC4A2, SLC8A1, SLPI, SMAD5, SOX9, SPARC, SPIC, SPP1, SPTBN1, SSTR2, STARD5, SULT1A1, SYP, TACSTD2, TAGLN, TAT, TFF1, TFF2, TFF3, TFR2, TIMD4, TIMP1, TKFC, TLR4, TLR9, TM4SF4, TM4SF5, TM7SF2, TMEM97, TNF, TP53INP2, TPM2, TREM1, TTC36, TTR, UCP2, UGT1A1, VCL, VDR, VEGFA, VSIG4, WT1, WTAP, ZHX2